Organism: Nitrosococcus oceani (strain ATCC 19707 / BCRC 17464 / JCM 30415 / NCIMB 11848 / C-107)

Member: 7-cyano-7-deazaguanine synthase, gene queC (Noc_0149), UniProt Q3JER4, EC 6.3.4.20
  7-carboxy-7-carbaguanine + NH4(+) + 2 ATP => 7-cyano-7-carbaguanine + 2 AMP + 2 diphosphate + 2 H(+) [RHEA:27982]
  7-carboxy-7-carbaguanine + ATP + H(+) => 7-carboxyadenylyl-7-carbaguanine + diphosphate [RHEA:85175]
  7-carboxyadenylyl-7-carbaguanine + NH4(+) => 7-amido-7-carbaguanine + AMP + 2 H(+) [RHEA:85179]
  7-amido-7-carbaguanine + ATP => 7-iminomethyladenylyl-7-carbaguanine + diphosphate [RHEA:85183]
  7-iminomethyladenylyl-7-carbaguanine => 7-cyano-7-carbaguanine + AMP + H(+) [RHEA:85187]
  Cofactors: Zn(2+)
  Evidence for the pathway: by sequence model

Pathway: 7-cyano-7-deazaguanine biosynthesis (purine metabolism) in Nitrosococcus oceani (strain ATCC 19707 / BCRC 17464 / JCM 30415 / NCIMB 11848 / C-107).
